Relations of Homo sapiens NOX5 in PhosphoSitePlus, through Pathway Commons

NOX5 has its phosphorylation controlled by ABL1 [PMID 32792487]; CAMK2A [PMID 17164239, 21297032, 21642394, 24505490, 24992705]; MAPK1 [PMID 17164239, 21297032, 21642394, 24505490, 24992705]; PRKCA [PMID 17164239, 21297032, 21642394, 24505490, 24992705]; PRKCB [PMID 17164239, 21297032, 21642394, 24505490, 24992705].